LINOLEATE_BIOSYNTHESIS_I_
Arabidopsis thaliana, PlantGSEA

linoleate biosynthesis I (plants)

Collection: other

Genes (11):
LACS7 FAD2 LACS8 LACS1 LACS9 FAD6 AT4G11030 LACS4 LACS2 LACS3 LACS6
